hsd11b2, hydroxysteroid (11-beta) dehydrogenase 2 (Danio rerio)
============================================================

Lipid-related gene in the LIPID MAPS Proteome Database (LMP011581). Gene ID 334098. UniProt Q6P0H9.

Synonyms: wu:fi31d01
GO function: 11-beta-hydroxysteroid dehydrogenase [NAD(P)] activity (ISS)
GO process: multicellular organismal response to stress (IDA); oxidation-reduction process (ISS)
Domains: Glucose/ribitol dehydrogenase; NAD(P)-binding domain; Short-chain dehydrogenase/reductase SDR; Short-chain dehydrogenase/reductase, conserved site